Causal activity model. Organism: Danio rerio.

1. activity of hes4 [mutant phenotype: PMID 39628452]
   is causally upstream of or within neuronal stem cell population maintenance [mutant phenotype: PMID 39628452]

Gene products: hes4

Model: Regulation of hindbrain stem cell maintenance enabled by her9 Drer